ATM functions in DNA damage repair pathway
Effectiveness of Olaparib Treatment in a Patient with Gallbladder Cancer with an ATM‐Inactivating Mutation. Wei Zhang, et al. Oncologist. 2020 May;25(5):375-379. PMC7216437, F3

ATM functions in DNA damage repair pathway. Specific types of DNA damage result in the activation of specific DNA repair signaling pathway. Single‐strand break (SSB) is mainly repaired by the base excision repair (BER) pathway, which needs PARP that recognizes and binds to sites of SSB. Then, PARP catalyzes poly(ADP) ribosylation of itself and recruit DNA repair proteins such as DNA polymerase β (POLB), DNA ligase III, and scaffolding proteins such as X‐ray cross‐complementing protein 1 (XRCC1). In the case of double‐strand break (DSB), homologous recombination (HR) plays a crucial role. The H2AX and MRN complex recognize the DSB and recruits ATM and ATR, which can eventually induce cell cycle arrest through p53. Subsequently, ATM can cause the recruitment of BRCA1/2 and PALB2, which determine the RAD51 loading and the subsequent DNA synthesis. In addition, PARP plays a role in activating ATM necessary for HR. When PARP action is inhibited by the PARPi, SSB is converted to DSB at replication. In cells with functional HR pathway, the DSB will be repaired. In cells with a dysfunctional HR pathway, as is the case with BRCA1/2 and ATM, the lesions go unrepaired and cell death ensues.

Possible Homo sapiens genes, matched automatically to the figure's text: SSB, H2AX, ATM, CHEK2, ATR, CHEK1, XRCC1, POLB, BRCA2, PALB2, BRCA1, RAD51, HRX
